Regulated operon: yhfW
Organism: Bacillus subtilis 168
Source: DBTBS 4.1

Genes
Genes Synonyms Direction Genome position Function COG ID
yhfW
- 1114057..1115586 COG0665E

Operon evidence: Genome analysis
Reference: Serizawa M, et al. (2004), Genbank Y14084

Promoters

Binding factor Regulation Location Absolute position Binding seq.(cis-element) Experimental evidence
SigF Promoter -38:+27 1115584..1115648 CTATGTATGAAAAGATAGAATATGGAAAAATTAAGAATAAATCTGATTGGAGGTATAACGGCTTG Wang S, et al. (2006): AR, Race-PCR

Terminator

Terminator sequence Absolute position Position from stop codon Free energy [kcal/mol] Downstream of
TAAACCGTTCATTTTAATGAACGTTTTTTCAAATATTT
     >>>>>>>    <<<<<<<
1114037..1114054
3..20
-9.6
yhfW
